march8 (ZFIN:ZDB-GENE-080204-8)
Organism: Danio rerio
Type: Gene Ontology causal activity model

Annotated activities:
- marchf8 acts causally upstream of or within protein ubiquitination [direct assay: PMID 24752240]